Ligand: F2
Organism: Homo sapiens
Protein name: Prothrombin

Receptors in cell-cell communication lists:
1. F2R (Proteinase-activated receptor 1): listed by Baccin 2019 (via LIANA), CellChatDB (via LIANA), CellChatDB v2, CellPhoneDB v5, CellTalkDB, Cellinker (via LIANA), ConnectomeDB2025, EMBRACE (via LIANA), HPMR (via LIANA), LIANA consensus, LRdb, NicheNet v1, NicheNet v2, OmniPath ligrecextra, Pavlicev 2017, Qiao 2014, Ramilowski 2015, connectomeDB2020, iTALK; PARs signalling; secreted signaling; KEGG: hsa04080; Adhesion by Prothrombin; ligand-receptor; secreted ligand; literature supported; stimulation; PMID 10978167, 11356985, 10644723, 12563219, 9058715, 19586901, 14652070, 22972936, 23450633, 8136362, 18250335, 15707890, 20236938
2. F2RL2 (Proteinase-activated receptor 3): listed by Baccin 2019 (via LIANA), CellChatDB (via LIANA), CellChatDB v2, CellPhoneDB v5, CellTalkDB, Cellinker (via LIANA), ConnectomeDB2025, EMBRACE (via LIANA), HPMR (via LIANA), LIANA consensus, LRdb, NicheNet v1, NicheNet v2, OmniPath ligrecextra, Pavlicev 2017, Qiao 2014, Ramilowski 2015, connectomeDB2020, iTALK; PARs signalling; secreted signaling; KEGG: hsa04080; Adhesion by Prothrombin; ligand-receptor; secreted ligand; literature supported; stimulation; PMID 11356985, 12732212
3. F2RL3 (Proteinase-activated receptor 4): listed by Baccin 2019 (via LIANA), CellChatDB (via LIANA), CellChatDB v2, CellPhoneDB v5, CellTalkDB, Cellinker (via LIANA), ConnectomeDB2025, EMBRACE (via LIANA), HPMR (via LIANA), LIANA consensus, LRdb, NicheNet v1, NicheNet v2, OmniPath ligrecextra, Pavlicev 2017, Qiao 2014, Ramilowski 2015, connectomeDB2020, iTALK; PARs signalling; secreted signaling; KEGG: hsa04080; Adhesion by Prothrombin; ligand-receptor; secreted ligand; literature supported; stimulation; PMID 12732212, 22318735
4. F2RL1 (Proteinase-activated receptor 2): listed by Baccin 2019 (via LIANA), CellChatDB (via LIANA), CellChatDB v2, CellTalkDB, Cellinker (via LIANA), ConnectomeDB2025, HPMR (via LIANA), LIANA consensus, LRdb, NicheNet v1, NicheNet v2, OmniPath ligrecextra, Qiao 2014, Ramilowski 2015, connectomeDB2020, iTALK; PARs signalling; secreted signaling; KEGG: hsa04080; secreted ligand; literature supported; stimulation; PMID 11356985, 10978167
5. THBD (Thrombomodulin): listed by Baccin 2019 (via LIANA), CellPhoneDB v5, CellTalkDB, Cellinker (via LIANA), EMBRACE (via LIANA), LIANA consensus, LRdb, NicheNet v1, NicheNet v2, OmniPath ligrecextra, Qiao 2014, Ramilowski 2015, connectomeDB2020, iTALK; Adhesion by Prothrombin; ligand-receptor; secreted ligand; literature supported; predicted; stimulation; PMID 7615164, 8663147, 14691232, 10761923, 2544585, 7947765, 19656282, 12149217, 17145710
6. GP1BA (Platelet glycoprotein Ib alpha chain): listed by Baccin 2019 (via LIANA), CellTalkDB, Cellinker (via LIANA), ConnectomeDB2025, EMBRACE (via LIANA), LRdb, NicheNet v1, NicheNet v2, OmniPath ligrecextra, Ramilowski 2015, connectomeDB2020, iTALK; secreted ligand; literature supported; predicted; PMID 2933256, 11024046, 21555542, 12855811, 17145710, 12855810, 24316004
7. ITGA2B (Integrin alpha-IIb): listed by CellTalkDB, Cellinker (via LIANA), EMBRACE (via LIANA), LIANA consensus, LRdb, NicheNet v1, NicheNet v2, OmniPath ligrecextra, Qiao 2014, Ramilowski 2015, connectomeDB2020, iTALK; secreted ligand; literature supported; predicted; PMID 11487023
8. GP9 (Platelet glycoprotein IX): listed by Baccin 2019 (via LIANA), CellTalkDB, EMBRACE (via LIANA), LIANA consensus, LRdb, NicheNet v1, NicheNet v2, OmniPath ligrecextra, Ramilowski 2015, connectomeDB2020, iTALK; secreted ligand; literature supported; predicted; stimulation; PMID 2207326
9. GP1BB (Platelet glycoprotein Ib beta chain): listed by CellTalkDB, EMBRACE (via LIANA), LIANA consensus, LRdb, NicheNet v1, OmniPath ligrecextra, Ramilowski 2015, iTALK; putative; predicted; PMID 32196115
10. GP1BA+GP1BB: listed by CellPhoneDB (via LIANA), CellPhoneDB v5, OmniPath ligrecextra; Adhesion by Prothrombin; ligand-receptor
11. PARD3 (Partitioning defective 3 homolog): listed by CellChatDB (via LIANA), CellChatDB v2, OmniPath ligrecextra; PARs signalling; secreted signaling; KEGG: hsa04080; stimulation
12. ADRA1B (Alpha-1B adrenergic receptor): listed by NicheNet v1, Qiao 2014; predicted
13. VTN (Vitronectin): listed by NicheNet v1, Qiao 2014; predicted
14. ADRA1A (Alpha-1A adrenergic receptor): listed by NicheNet v1; predicted
15. ADRA1D (Alpha-1D adrenergic receptor): listed by NicheNet v1; predicted
16. AGTR1 (Type-1 angiotensin II receptor): listed by NicheNet v1; predicted
17. AVPR1A (Vasopressin V1a receptor): listed by NicheNet v1; predicted
18. AVPR1B (Vasopressin V1b receptor): listed by NicheNet v1; predicted
19. BDKRB1 (B1 bradykinin receptor): listed by NicheNet v1; predicted
20. BDKRB2 (B2 bradykinin receptor): listed by NicheNet v1; predicted
21. CASR (Extracellular calcium-sensing receptor): listed by NicheNet v1; predicted
22. CCKAR (Cholecystokinin receptor type A): listed by NicheNet v1; predicted
23. CCKBR (Gastrin/cholecystokinin type B receptor): listed by NicheNet v1; predicted
24. CHRM1 (Muscarinic acetylcholine receptor M1): listed by NicheNet v1; predicted
25. CHRM3 (Muscarinic acetylcholine receptor M3): listed by NicheNet v1; predicted
26. CHRM5 (Muscarinic acetylcholine receptor M5): listed by NicheNet v1; predicted
27. CYSLTR1 (Cysteinyl leukotriene receptor 1): listed by NicheNet v1; predicted
28. CYSLTR2 (Cysteinyl leukotriene receptor 2): listed by NicheNet v1; predicted
29. DCC (Netrin receptor DCC): listed by Qiao 2014
30. DERL1 (Derlin-1): listed by Qiao 2014
31. EDNRA (Endothelin-1 receptor): listed by NicheNet v1; predicted
32. EDNRB (Endothelin receptor type B): listed by NicheNet v1; predicted
33. F5 (Coagulation factor V): listed by NicheNet v2
34. F8 (Coagulation factor VIII): listed by NicheNet v2
35. FFAR1 (Free fatty acid receptor 1): listed by NicheNet v1; predicted
36. FFAR2 (Free fatty acid receptor 2): listed by NicheNet v1; predicted
37. FFAR3 (Free fatty acid receptor 3): listed by NicheNet v1; predicted
38. FPR2 (N-formyl peptide receptor 2): listed by NicheNet v1; predicted
39. GABBR1 (Gamma-aminobutyric acid type B receptor subunit 1): listed by Qiao 2014
40. GCGR (Glucagon receptor): listed by NicheNet v1; predicted
41. GHSR (Growth hormone secretagogue receptor type 1): listed by NicheNet v1; predicted
42. GNRHR (Gonadotropin-releasing hormone receptor): listed by NicheNet v1; predicted
43. GP5 (Platelet glycoprotein V): listed by NicheNet v1; predicted
44. GPR132 (Probable G protein-coupled receptor 132): listed by NicheNet v1; predicted
45. GPR17 (Uracil nucleotide/cysteinyl leukotriene receptor): listed by NicheNet v1; predicted
46. GPR4 (G protein-coupled receptor 4): listed by NicheNet v1; predicted
47. GPR65 (G protein-coupled receptor 65): listed by NicheNet v1; predicted
48. GPR68 (G protein-coupled receptor 68): listed by NicheNet v1; predicted
49. GPRC6A (G protein-coupled receptor family C group 6 member A): listed by NicheNet v1; predicted
50. GRM1 (Metabotropic glutamate receptor 1): listed by NicheNet v1; predicted
51. GRM5 (Metabotropic glutamate receptor 5): listed by NicheNet v1; predicted
52. GRPR (Gastrin-releasing peptide receptor): listed by NicheNet v1; predicted
53. HCRTR1 (Orexin/Hypocretin receptor type 1): listed by NicheNet v1; predicted
54. HCRTR2 (Orexin receptor type 2): listed by NicheNet v1; predicted
55. HRH1 (Histamine H1 receptor): listed by NicheNet v1; predicted
56. HTR2A (5-hydroxytryptamine receptor 2A): listed by NicheNet v1; predicted
57. HTR2B (5-hydroxytryptamine receptor 2B): listed by NicheNet v1; predicted
58. HTR2C (5-hydroxytryptamine receptor 2C): listed by NicheNet v1; predicted
59. ITGA2 (Integrin alpha-2): listed by Qiao 2014
60. ITGA2B+ITGB3: listed by CellPhoneDB v5; Adhesion by Prothrombin; ligand-receptor
61. ITGA5 (Integrin alpha-5): listed by Qiao 2014
62. ITGAV+ITGB3: listed by CellPhoneDB v5; Adhesion by Prothrombin; ligand-receptor
63. ITGB3 (Integrin beta-3): listed by Qiao 2014
64. ITGB5 (Integrin beta-5): listed by Qiao 2014
65. KISS1R (KiSS-1 receptor): listed by NicheNet v1; predicted
66. KRT1 (Keratin, type II cytoskeletal 1): listed by Qiao 2014
67. LPAR1 (Lysophosphatidic acid receptor 1): listed by NicheNet v1; predicted
68. LPAR2 (Lysophosphatidic acid receptor 2): listed by NicheNet v1; predicted
69. LPAR3 (Lysophosphatidic acid receptor 3): listed by NicheNet v1; predicted
70. LPAR4 (Lysophosphatidic acid receptor 4): listed by NicheNet v1; predicted
71. LPAR5 (Lysophosphatidic acid receptor 5): listed by NicheNet v1; predicted
72. LPAR6 (Lysophosphatidic acid receptor 6): listed by NicheNet v1; predicted
73. LRP1 (Prolow-density lipoprotein receptor-related protein 1): listed by NicheNet v1; predicted
74. LTB4R (Leukotriene B4 receptor 1): listed by NicheNet v1; predicted
75. LTB4R2 (Leukotriene B4 receptor 2): listed by NicheNet v1; predicted
76. MCHR1 (Melanin-concentrating hormone receptor 1): listed by NicheNet v1; predicted
77. NCOA3 (Nuclear receptor coactivator 3): listed by Qiao 2014
78. NMBR (Neuromedin-B receptor): listed by NicheNet v1; predicted
79. NMUR1 (Neuromedin-U receptor 1): listed by NicheNet v1; predicted
80. NMUR2 (Neuromedin-U receptor 2): listed by NicheNet v1; predicted
81. NPFFR1 (Neuropeptide FF receptor 1): listed by NicheNet v1; predicted
82. NPFFR2 (Neuropeptide FF receptor 2): listed by NicheNet v1; predicted
83. NPSR1 (Neuropeptide S receptor): listed by NicheNet v1; predicted
84. NTSR1 (Neurotensin receptor type 1): listed by NicheNet v1; predicted
85. NTSR2 (Neurotensin receptor type 2): listed by NicheNet v1; predicted
86. OPN4 (Melanopsin): listed by NicheNet v1; predicted
87. OR2T6 (Olfactory receptor 2T6): listed by Qiao 2014
88. OR3A2 (Olfactory receptor 3A2): listed by Qiao 2014
89. OR8D2 (Olfactory receptor 8D2): listed by Qiao 2014
90. OXTR (Oxytocin receptor): listed by NicheNet v1; predicted
91. P2RY1 (P2Y purinoceptor 1): listed by NicheNet v1; predicted
92. P2RY10 (Putative P2Y purinoceptor 10): listed by NicheNet v1; predicted
93. P2RY2 (P2Y purinoceptor 2): listed by NicheNet v1; predicted
94. P2RY6 (P2Y purinoceptor 6): listed by NicheNet v1; predicted
95. PROCR (Endothelial protein C receptor): listed by NicheNet v1; predicted
96. PROKR1 (Prokineticin receptor 1): listed by NicheNet v1; predicted
97. PROKR2 (Prokineticin receptor 2): listed by NicheNet v1; predicted
98. PTAFR (Platelet-activating factor receptor): listed by NicheNet v1; predicted
99. PTGER1 (Prostaglandin E2 receptor EP1 subtype): listed by NicheNet v1; predicted
100. PTGFR (Prostaglandin F2-alpha receptor): listed by NicheNet v1; predicted
101. QRFPR (Pyroglutamylated RF-amide peptide receptor): listed by NicheNet v1; predicted
102. RYR2 (Ryanodine receptor 2): listed by Qiao 2014
103. SLC1A5 (Neutral amino acid transporter B(0)): listed by Qiao 2014
104. TACR1 (Substance-P receptor): listed by NicheNet v1; predicted
105. TACR2 (Substance-K receptor): listed by NicheNet v1; predicted
106. TACR3 (Neuromedin-K receptor): listed by NicheNet v1; predicted
107. TBXA2R (Thromboxane A2 receptor): listed by NicheNet v1; predicted
108. THRAP3 (Thyroid hormone receptor-associated protein 3): listed by Qiao 2014
109. TRHR (Thyrotropin-releasing hormone receptor): listed by NicheNet v1; predicted
110. UTS2R (Urotensin-2 receptor): listed by NicheNet v1; predicted
111. XCR1 (Chemokine XC receptor 1): listed by NicheNet v1; predicted